Cyclizine H1-Antihistamine Immune Response Action Pathway (SMP0175088, PW176775)

Organism: Homo sapiens
Category: Metabolite Pathway / Drug Action

Summary
Cyclizine is an H1 antihistamine and antiemetic drug used for the prevention and treatment of nausea, vomiting, and dizziness associated with motion sickness, and vertigo. H1-antihistamines interfere with the agonist action of histamine at the H1 receptor and are administered to attenuate inflammatory process in order to treat conditions such as allergic rhinitis, allergic conjunctivitis, and urticaria. H1-antihistamines act on H1 receptors in T-cells to inhibit the immune response, in blood vessels to constrict dilated blood vessels, and in smooth muscles of lungs and intestines to relax those muscles. H1-antihistamines interfere with the agonist action of histamine at the H1 receptor and are administered to attenuate inflammatory process in order to treat conditions such as allergic rhinitis, allergic conjunctivitis, and urticaria. Reducing the activity of the NF-κB immune response transcription factor through the phospholipase C and the phosphatidylinositol (PIP2) signalling pathways also decreases antigen presentation and the expression of pro-inflammatory cytokines, cell adhesion molecules, and chemotactic factors. Furthermore, lowering calcium ion concentration leads to increased mast cell stability which reduces further histamine release. First-generation antihistamines readily cross the blood-brain barrier and cause sedation and other adverse central nervous system (CNS) effects (e.g. nervousness and insomnia). Second-generation antihistamines are more selective for H1-receptors of the peripheral nervous system (PNS) and do not cross the blood-brain barrier. Consequently, these newer drugs elicit fewer adverse drug reactions.

Proteins
Nuclear factor NF-kappa-B p105 subunit (NFKB1, P19838); Inositol 1,4,5-trisphosphate receptor type 1 (ITPR1, Q14643); Protein kinase C alpha type (PRKCA, P17252); Voltage-dependent P/Q-type calcium channel subunit alpha-1A (CACNA1A, O00555); Voltage-dependent L-type calcium channel subunit beta-1 (CACNB1, Q02641); Voltage-dependent calcium channel subunit alpha-2/delta-2 (CACNA2D2, Q9NY47); Histamine H1 receptor (HRH1, P35367); Phospholipase

Genes in the diagram
PRKCB, GNAQ, PLCB1

Compounds and other labels in the diagram
Antigen; Calcium; Cyclizine; diacylglycerol; Histamine; Inhibition; Inositol 1,4,5-trisphosphate; Phosphatidylinositol 4,5-bisphosphate; Protein

References
PMID 22035879, PMID 7913608, PMID 2174351, PMID 29126136, PMID 11118617, PMID 10760467, PMID 9628581, PMID 7945203, PMID 7852357, PMID 7500840, PMID 11176968, PMID 10049321, PMID 8898206, PMID 1385409, PMID 1309651, PMID 7916667, PMID 9880589